EC 3.2.1.14: chitinase (BRENDA) (part 9 of 18)
Reaction: Random hydrolysis of N-acetyl-beta-D-glucosaminide (1->4)-beta-linkages in chitin and chitodextrins

Fukamizo, T.; Miyake, R.; Tamura, A.; Ohnuma, T.; Skriver, K.; Pursiainen, N.V.; Juffer, A.H. A flexible loop controlling the enzymatic activity and specificity in a glycosyl hydrolase family 19 endochitinase from barley seeds (Hordeum vulgare L.) (2009), Biochim. Biophys. Acta, 1794, 1159-1167.
Organisms: Hordeum vulgare
Protein: P23951
Substrates and products: chitin + H2O -> ? (a flexible loop controlling the enzymatic activity and specificity in the glycosyl hydrolase family 19 endochitinase from barley seeds); GlcNAcbeta(1-4)GlcNAc + H2O -> ?; GlcNAcbeta(1-4)GlcNAcbeta(1-4)GlcNAc + H2O -> ?; GlcNAcbeta(1-4)GlcNAcbeta(1-4)GlcNAcbeta(1-4)GlcNAc + H2O -> ?; GlcNAcbeta(1-4)GlcNAcbeta(1-4)GlcNAcbeta(1-4)GlcNAcbeta(1-4)GlcNAc + H2O -> ?; GlcNAcbeta(1-4)GlcNAcbeta(1-4)GlcNAcbeta(1-4)GlcNAcbeta(1-4)GlcNAcbeta(1-4)GlcNAc + H2O -> ?
Specific activity: no activity of mutant W72A/W82A with substrate GlcNAc hexasaccharide; 0.02 µmol/min/mg (mutant W82A, substrate glycol chitin); 0.38 µmol/min/mg (mutant W72A/W82A, substrate glycol chitin); 2.53 µmol/min/mg (mutant W72A, substrate glycol chitin); 6.31 µmol/min/mg (wild-type enzyme, substrate glycol chitin); 23.4 µmol/min/mg (mutant W82A, substrate GlcNAc hexasaccharide); 139 µmol/min/mg (wild-type enzyme, substrate GlcNAc hexasaccharide); 251 µmol/min/mg (mutant W72A, substrate GlcNAc hexasaccharide)
Source tissue: seed
Variants: W72A (the mutation affects the thermal stability and specific activities toward glycol chitin and chitin hexasaccharide compared to the wild-type enzyme); W72A/W82A (the double mutation affects the thermal stability and specific activities toward glycol chitin and chitin hexasaccharide compared to the wild-type enzyme, but the effect lies between the affection of the individual mutations); W82A (the mutation affects the thermal stability and specific activities toward glycol chitin and chitin hexasaccharide compared to the wild-type enzyme)
Subunits: molecular dynamics simulations of wild-type and mutant enzymes, overview
Temperature optimum: 25-40 °C (assay at)
Names used: endochitinase; the endochitinase belongs to the glycosyl hydrolase family 19

Zees, A.C.; Pyrpassopoulos, S.; Vorgias, C.E. Insights into the role of the (alpha+beta) insertion in the TIM-barrel catalytic domain, regarding the stability and the enzymatic activity of chitinase A from Serratia marcescens (2009), Biochim. Biophys. Acta, 1794, 23-31.
Organisms: Serratia marcescens
Protein: chiA (P07254)
Substrates and products: 4-methylumbelliferyl GlcNAcbeta(1-4)GlcNAc + H2O -> ?; 4-methylumbelliferyl GlcNAcbeta(1-4)GlcNAcbeta(1-4)GlcNAc + H2O -> ?; chitin + H2O -> ?; the enzyme is also active with chitooligosachharides from GlnNAc to GlnNAcbeta(1-4)GlnNAcbeta(1-4)GlnNAcbeta(1-4)GlnNAcbeta(1-4)GlnNAcbeta(1-4)GlnNAcbeta(1-4)GlnNAc, overview
KM: kinetics of wild-type and alpha/beta domain deletion mutant, overview
Variants: an alpha + beta insertion between the B7 beta-strand and A7 alpha-helix of the TIM-barrel, an FnIII domain at the N-terminus of the molecule and a hinge region that connects the latter to the catalytic domain. Structure modelling of the (alpha + beta)DELTAChiA mutant, overview
Subunits: the catalytic domain has a TIM-barrel fold, structure modelling, overview
pH optimum: 5 (at 58°C); 6.5 (at 42°C)
pH range: 4-9
Temperature optimum: 25-45 °C (depending on the pH, overview)
Temperature range: 25-45 °C
Thermal stability: 60 °C (ChiA exhibits an endothermic irreversible transition at an apparent Tm of 60.7°C)
Crystal structure: crystal stucture analysis, overview
Names used: ChiA; chitinase A

Heggset, E.B.; Hoell, I.A.; Kristoffersen, M.; Eijsink, V.G.; Varum, K.M. Degradation of chitosans with chitinase G from Streptomyces coelicolor A3(2): production of chito-oligosaccharides and insight into subsite specificities (2009), Biomacromolecules, 10, 892-899.
Organisms: Streptomyces coelicolor, Streptomyces coelicolor A3(2)
Protein: 11 putative family 18 chitinases and two putative family 19 chitinases, ChiF and ChiG [Streptomyces coelicolor, Streptomyces coelicolor A3(2)]
Reaction and mechanism: chitopentaose + H2O = chitobiose + chitotriose (mode of action of ChiG, family 19 chitinases use a single-displacement reaction with inversion of the configuration of the anomeric carbon, overview) [Streptomyces coelicolor]
Substrates and products: chitooligosaccharides + H2O -> ? (degradation of a 64% acetylated chitosan yields a continuum of oligomers, showing that ChiG operates according to a nonprocessive, endo mode of action) [Streptomyces coelicolor, Streptomyces coelicolor A3(2)]; chitosan + H2O -> ? [Streptomyces coelicolor, Streptomyces coelicolor A3(2)]; substrate specificity, overview [Streptomyces coelicolor, Streptomyces coelicolor A3(2)]
Specific activity: substrate specificity, overview [Streptomyces coelicolor]
pH optimum: 5.5 (assay at) [Streptomyces coelicolor]
Temperature optimum: 37 °C (assay at) [Streptomyces coelicolor]
Cloning: expression of ChiG in Escherichia coli [Streptomyces coelicolor]
Purification: recombinant ChiG from Escherichia coli [Streptomyces coelicolor]
Names used: ChiG [Streptomyces coelicolor]; chitinase G [Streptomyces coelicolor]; ChiG belongs to the bacterial family 19 of glycohydrolases [Streptomyces coelicolor]

Gouda, H.; Yanai, Y.; Sugawara, A.; Sunazuka, T.; Omura, S.; Hirono, S. Computational analysis of the binding affinities of the natural-product cyclopentapeptides argifin and argadin to chitinase B from Serratia marcescens (2008), Bioorg. Med. Chem., 16, 3565-3579.
Organisms: Serratia marcescens
Protein: chiB (P11797)
Inhibitors (-): argadin (thermodynamics and enzyme-bound crystal structure, detailed overview); argifin (thermodynamics and enzyme-bound crystal structure, detailed overview)
Ki: 0.00002 mM for argadin (ChiB); 0.033 mM for argifin (ChiB)
Crystal structure: crystal structure analysis of ChiB bound to argadin or to argifin, molecular modelling, overview
Names used: chitinase B; ChiB belongs to the family 18 of glycohydrolases

Yano, S.; Honda, A.; Rattanakit, N.; Noda, Y.; Wakayama, M.; Plikomol, A.; Tachiki, T. Cloning and expression of chitinase A gene from Streptomyces cyaneus SP-27: the enzyme participates in protoplast formation of Schizophyllum commune (2008), Biosci. Biotechnol. Biochem., 72, 1853-1859.
Organisms: Niallia circulans, Niallia circulans KA-304, Streptomyces cyaneus, Streptomyces cyaneus SP-27
Protein: chiA (B3XZQ2) [Streptomyces cyaneus, Streptomyces cyaneus SP-27]
Substrates and products: chitin + H2O -> ? (colloidal or powdered substrate) [Streptomyces cyaneus, Streptomyces cyaneus SP-27]; chitin + H2O -> ? (powdered substrate) [Niallia circulans, Niallia circulans KA-304]; ethylene glycol chitin + H2O -> ? (preferred substrate) [Streptomyces cyaneus, Streptomyces cyaneus SP-27]; no activity with 4-nitrophenyl-GlcNAc [Streptomyces cyaneus, Streptomyces cyaneus SP-27]
Specific activity: 25 µmol/min/mg (purified recombinant enzyme) [Streptomyces cyaneus]
Subunits: x * 29000, ChiA, SDS-PAGE, x * 28789, sequence calculation [Streptomyces cyaneus]
Molecular weight: 28789 Da (x * 29000, ChiA, SDS-PAGE, x * 28789, sequence calculation) [Streptomyces cyaneus]; 29000 Da (x * 29000, ChiA, SDS-PAGE, x * 28789, sequence calculation) [Streptomyces cyaneus]
pH optimum: 6.5 [Streptomyces cyaneus]
pH range: 4.5-9 [Streptomyces cyaneus]
Temperature optimum: 60 °C [Streptomyces cyaneus]
Temperature range: 30-50 °C [Streptomyces cyaneus]
pH stability: 5.5-8.5 [Streptomyces cyaneus]
Cloning: chitinase A, DNA and amino acid sequence determination and analysis, expression in Escherichia coli Rosetta-gami B (DE 3), and coexpression of chitinase A with alpha-1,3-glucanase of Bacillus circulans KA-304 in Schizophyllum commune IFO 4928 leading to protoplast-forming activity from the mycelium in which chitinase A dominates alpha1,3-glucanase [Streptomyces cyaneus]; chitinase I, coexpression of chitinase I with alpha-1,3-glucanase of Bacillus circulans KA-304 in Schizophyllum commune IFO 4928 leading to protoplast-forming activity from the mycelium [Niallia circulans]
Purification: recombinant chitinase A 46fold from Escherichia coli by anion exchange and hydrophobic interaction chromatography, followed by another anion exchange chromatographical step [Streptomyces cyaneus]
Names used: chitinase A [Streptomyces cyaneus]; chitinase I [Niallia circulans]

Shirota, K.; Sato, T.; Sekiguchi, J.; Miyauchi, K.; Mochizuki, A.; Matsumiya, M. Purification and characterization of chitinase isozymes from a red algae, Chondrus verrucosus (2008), Biosci. Biotechnol. Biochem., 72, 3091-3099.
Organisms: Chondrus verrucosus
Protein: isozymes ChiA, ChiB, and ChiC
Substrates and products: CM-chitin-RBV + H2O -> ? (polymeric substrate CM-chitin-RBV); GlcNAcbeta(1-4)GlcNAc + H2O -> ?; GlcNAcbeta(1-4)GlcNAcbeta(1-4)GlcNAc + H2O -> ?; GlcNAcbeta(1-4)GlcNAcbeta(1-4)GlcNAcbeta(1-4)GlcNAc + H2O -> ?; GlcNAcbeta(1-4)GlcNAcbeta(1-4)GlcNAcbeta(1-4)GlcNAcbeta(1-4)GlcNAc + H2O -> ? (substrate of isozymes ChiA, ChiB, and ChiC with formation of (N-acetylglucosamine)n and n = 2 to 4); GlcNAcbeta(1-4)GlcNAcbeta(1-4)GlcNAcbeta(1-4)GlcNAcbeta(1-4)GlcNAcbeta(1-4)GlcNAc + H2O -> ? (substrate of isozymes ChiA, ChiB, and ChiC with formation of (N-acetylglucosamine)n and n = 2 to 4); isozymes ChiA, ChiB, and ChiC degrade squid pen beta-chitin to a higher degree than shrimp shell or crab shell alpha-chitin, isozyme specificity towards soluble substrates, overview. No activity with 4-nitrophenyl-(GlcNAc)3. General sctivity of isozymes in descending order: ChiA, ChiC, ChiB
Subunits: x * 24500, isozymes ChiA and ChiC, SDS-PAGE, x * 25500, isozyme ChiB, SDS-PAGE
Molecular weight: 24500 Da (x * 24500, isozymes ChiA and ChiC, SDS-PAGE, x * 25500, isozyme ChiB, SDS-PAGE); 25500 Da (x * 24500, isozymes ChiA and ChiC, SDS-PAGE, x * 25500, isozyme ChiB, SDS-PAGE)
pH optimum: 1 (isozyme ChiB); 2 (isozymes ChiA and ChiC)
pH range: isozyme pH profiles, overview
Temperature optimum: 70 °C (isozyme ChiB); 80 °C (isozymes ChiA and ChiC)
Temperature range: isozyme temperature profiles, overview
pI: 3.5 (isozymes ChiA and ChiC); 4.6 (isozyme ChiB)
Purification: native enzyme by ammonium sulfate fractionation, dialysis, anion exchange and hydroxyapatite chromatography, followed by another step of anion exchange chromatography

Synstad, B.; Vaaje-Kolstad, G.; Cederkvist, F.H.; Saua, S.F.; Horn, S.J.; Eijsink, V.G.; Sorlie, M. Expression and characterization of endochitinase C from Serratia marcescens BJL200 and its purification by a one-step general chitinase purification method (2008), Biosci. Biotechnol. Biochem., 72, 715-723.
Organisms: Serratia marcescens, Serratia marcescens BJL200
Protein: chiC1 (Q700B8) (genes chiA, chiB, and chiC encoding isozymes BJL200-ChiA, BJL200-ChiB, and BJL200-ChiC, respectively) [Serratia marcescens, Serratia marcescens BJL200]
Substrates and products: 4-methylumbelliferyl-beta-D-N,N',N''-triacetylchitotrioside + H2O -> ? (BJL200-ChiA and BJL200-ChiB have an approximately 30fold higher kcat and 15fold lower Km than BJL200-ChiC1 for the oligomeric substrate) [Serratia marcescens, Serratia marcescens BJL200]; CM-chitin-RBV + H2O -> ? (BJL200-ChiC1 is 10-15times faster than BJL200-ChiB and BJL200-ChiA in degrading the polymeric substrate CM-chitin-RBV) [Serratia marcescens, Serratia marcescens BJL200]
KM: pH dependence of ChiC kinetics, overview [Serratia marcescens]; 0.0042 mM for 4-methylumbelliferyl beta-N,N',N''-triacetylchitotrioside (pH 6.5, isozyme ChiA) [Serratia marcescens]; 0.0068 mM for 4-methylumbelliferyl-beta-D-N,N',N''-triacetylchitotrioside (pH 6.5, isozyme ChiB) [Serratia marcescens]; 0.0798 mM for 4-methylumbelliferyl-beta-D-N,N',N''-triacetylchitotrioside (pH 6.5, isozyme ChiC) [Serratia marcescens]
kcat: 2 s-1 for 4-methylumbelliferyl-beta-D-N,N',N''-triacetylchitotrioside (pH 6.5, isozyme ChiC) [Serratia marcescens]; 56.8 s-1 for 4-methylumbelliferyl-beta-D-N,N',N''-triacetylchitotrioside (pH 6.5, isozyme ChiB) [Serratia marcescens]; 67.4 s-1 for 4-methylumbelliferyl-beta-D-N,N',N''-triacetylchitotrioside (pH 6.5, isozyme ChiA) [Serratia marcescens]
Specific activity: 0.0123 µmol/min/mg (purified recombinant ChiC) [Serratia marcescens]
pH optimum: 3.9 (with substrate 4-methylumbelliferyl-beta-D-N,N',N''-triacetylchitotrioside, isozyme ChiC) [Serratia marcescens]
pH range: pH dependence of ChiC kinetics, overview [Serratia marcescens]
Cloning: gene chiC, expression of ChiC in Escherichia coli strain BL21(DE3) periplasm [Serratia marcescens]
Purification: recombinant isozyme ChiC from Escherichia coli strain BL21(DE3) periplasm in a one step procedure using hydrophobic interaction chromatography [Serratia marcescens]
Names used: BJL200-ChiC1 [Serratia marcescens]; chitinase C1 [Serratia marcescens]; BJL200-ChiC1 belongs to the family 18 chitinases [Serratia marcescens]

Mizuno, R.; Itoh, Y.; Nishizawa, Y.; Kezuka, Y.; Suzuki, K.; Nonaka, T.; Watanabe, T. Purification and characterization of a rice class I chitinase, OsChia1b, produced in Escherichia coli (2008), Biosci. Biotechnol. Biochem., 72, 893-895.
Organisms: Oryza sativa
Protein: ssp. japonica, cv. Nipponbare, gene Cht-2
Natural substrates and products: chitin + H2O -> ? (chitinase is a glycoside hydrolase that catalyzes the degradation of chitin)
Substrates and products: chitin + H2O -> ? (WS-chitin and colloidal chitin substrate); GlcNAcbeta(1-4)GlcNAcbeta(1-4)GlcNAcbeta(1-4)GlcNAcbeta(1-4)GlcNAc + H2O -> ?; glycol chitin + H2O -> ?; OsChia1b shows no activity against N-acetylchitotriose, and crystalline beta-chitin is a poor substrate. OsChia1b substrate binding specificity depends on the N-acetyl groups of the substrate. About 80% of added OsChia1b binds to colloidal chitin, whereas less than 30% of added OsChia1b binds to chitosan 7B, with 70% deacetylated chitin, avicel, and acid-swollen cellulose, less than 10% of OsChia1b binds to beta-1,3-glucan, curdlan
Specific activity: 225 µmol/min/mg (purified OsChia1b, substrate colloidal chitin); 253 µmol/min/mg (purified OsChia1b, substrate glycol chitin); 254 µmol/min/mg (purified OsChia1b, substrate GlnNAcbeta(1-4)GlnNAcbeta(1-4)GlnNAcbeta(1-4)GlnNAcbeta(1-4)GlnNAc); 2211 µmol/min/mg (purified OsChia1b, substrate WS-chitin)
pH optimum: 4
pH range: 2-12
Temperature optimum: 60 °C
Temperature range: 30-80 °C
Cloning: gene Cht-2, expression in Escherichia coli
Purification: recombinant OsChia1b from Escherichia coli by ammonium sulfate fractionation and chitin affinity chromatography to homogeneity
Names used: class I chitinase; OsChia1b is a class I chitinase of glucohydrolase family 19; OsChia1b

Wang, S.L.; Chen, S.J.; Wang, C.L. Purification and characterization of chitinases and chitosanases from a new species strain Pseudomonas sp. TKU015 using shrimp shells as a substrate (2008), Carbohydr. Res., 343, 1171-1179.
Organisms: Pseudomonas sp., Pseudomonas sp. TKU015
Substrates and products: chitin + H2O -> ? (CHT1 is specific for chitin substrates) [Pseudomonas sp., Pseudomonas sp. TKU015]; colloidal chitin + H2O -> ? (CHT1 is specific for chitin substrates) [Pseudomonas sp., Pseudomonas sp. TKU015]
Inhibitors (-): Cu2+ (inhibits CHT1) [Pseudomonas sp.]; Fe2+ (complete inhibition of CHT1) [Pseudomonas sp.]; Mn2+ (complete inhibition of CHT1) [Pseudomonas sp.]; SDS (partial inhibition at 2 mM) [Pseudomonas sp.]; Tween-20 (21% inhibition at 2%) [Pseudomonas sp.]
Specific activity: 0.0069 µmol/min/mg (purified CHT1, substrate chitin) [Pseudomonas sp.]; 0.0229 µmol/min/mg (purified CHT1, substrate colloidal chitin) [Pseudomonas sp.]
Source tissue: strain TKU015 grows with shrimp shell wastes as the sole carbon and nitrogen source [Pseudomonas sp.]
Subunits: monomer (1 * 68000, CHT1, SDS-PAGE) [Pseudomonas sp.]
Molecular weight: 68000 Da (gel filtration) [Pseudomonas sp.]
pH optimum: 6 (CHT1) [Pseudomonas sp.]
Temperature optimum: 50 °C (CHT1) [Pseudomonas sp.]
pH stability: 5-7 (purified CHT1) [Pseudomonas sp.]
Thermal stability: 50 °C (stable below, purified CHT1) [Pseudomonas sp.]
Purification: native enzyme 6fold from strain TKU015 by anion exchange chromatography, hydrophobic interaction chromatography, and gel filtration [Pseudomonas sp.]
Names used: CHT1 [Pseudomonas sp.]

Kuttiyawong, K.; Nakapong, S.; Pichyangkura, R. The dual exo/endo-type mode and the effect of ionic strength on the mode of catalysis of chitinase 60 (CHI60) from Serratia sp. TU09 and its mutants (2008), Carbohydr. Res., 343, 2754-2762.
Organisms: Serratia sp., Serratia sp. TU09
Protein: Chi60 (Q93LF1) [Serratia sp., Serratia sp. TU09]
Reaction and mechanism: chitopentaose + H2O = chitobiose + chitotriose (catalytic mechanism with an important role of Trp-33 on enzyme processivity, CHI60 preferentially uses the endo-type mode on soluble and amorphous substrates and the exo-type mode on crystalline substrate, the enzyme hydrolyzes crystalline substrates with an exo-type mode processively while remaining tightly bound to the substrate. The prevalent mode of hydrolysis mediated by CHI60 is regulated by ionic strength) [Serratia sp.]
Substrates and products: beta-chitin + H2O -> ? (crystalline chitin) [Serratia sp., Serratia sp. TU09]; colloidal chitin + H2O -> ? (amorphous chitin) [Serratia sp., Serratia sp. TU09]; CHI60 possesses a dual mode of catalysis with both exo- and endo-type activities allowing the enzyme to work efficiently on various substrate types [Serratia sp., Serratia sp. TU09]; partially N-acetylated chitin + H2O -> ? (soluble chitin) [Serratia sp., Serratia sp. TU09]
Specific activity: relative enzymatic activity of wild-type CHI60 and mutant enzymes at low and high ionic strengths on amorphous and crystalline substrates, overview [Serratia sp.]
Variants: W245F (site-directed mutagensis of the catalytic domain residue, the mutant shows reduced binding affinity towards substrate colloidal chitin) [Serratia sp.]; W245Y (site-directed mutagensis of the catalytic domain residue, the mutant shows reduced binding affinity towards substrate colloidal chitin) [Serratia sp.]; W33F (site-directed mutagensis of the N-terminal domain residue, the mutant shows reduced binding affinity towards substrate colloidal chitin) [Serratia sp.]; W33F/W245F (site-directed mutagensis of N-terminal domain and catalytic domain residues, the mutant shows a slight decrease in activity on beta-crystalline chitin, while demonstrating a slight increase in activity on colloidal chitin compared to the wild-type enzyme) [Serratia sp.]; W33F/W69Y (site-directed mutagensis of N-terminal domain residues, the mutant shows a slight decrease in activity on beta-crystalline chitin, while demonstrating a slight increase in activity on colloidal chitin compared to the wild-type enzyme) [Serratia sp.]; W33Y (site-directed mutagensis of the N-terminal domain residue, the mutant shows reduced binding affinity towards substrate colloidal chitin) [Serratia sp.]; W69F (site-directed mutagensis of the N-terminal domain residue, the mutant shows reduced binding affinity towards substrate colloidal chitin) [Serratia sp.]; W69Y (site-directed mutagensis of the N-terminal domain residue, the mutant shows reduced binding affinity towards substrate colloidal chitin) [Serratia sp.]; W69Y/W245Y (site-directed mutagensis of N-terminal domain and catalytic domain residues, the activity rate of mutant W69Y/W245Y is significantly higher than that of wild-type CHI60 on crystalline beta-chitin) [Serratia sp.]
Cloning: expression of wild-type and mutant enzymes in Escherichia coli strain DH5alpha [Serratia sp.]
Purification: wild-type and mutant enzymes by ultrafiltration, ion exchange chromatography and chitin affinity chromatography [Serratia sp.]
Names used: CHI60 [Serratia sp.]; chitinase 60 [Serratia sp.]

Chen, L.; Shen, Z.; Wu, J. Expression, purification and in vitro antifungal activity of acidic mammalian chitinase against Candida albicans, Aspergillus fumigatus and Trichophyton rubrum strains (2009), Clin. Exp. Dermatol., 34, 55-60.
Organisms: Mus musculus, Mus musculus BALB/c
Protein: Balb/c mice [Mus musculus, Mus musculus BALB/c]
Natural substrates and products: AMCase plays an important role in both the efficient hydrolysis of chitin and antifungal activity, AMCase shows antifungal activity against Candida albicans, Aspergillus fumigatus and Trichophyton rubrum strains by inhibition of hyphal growth activity, potency of native and recombinant enzymes, overview [Mus musculus, Mus musculus BALB/c]
Substrates and products: native AMCase from the BALB/c mouse stomach shows higher chitinolytic activity compared with the hydrolytic effects of the recombinant AMCase protein [Mus musculus, Mus musculus BALB/c]
Specific activity: antifungal potency of native and recombinant enzymes, overview [Mus musculus]
Source tissue: stomach [Mus musculus]
Subunits: x * 78000, recombinant GST-tagged AMCase, SDS-PAGE [Mus musculus]
Molecular weight: 78000 Da (x * 78000, recombinant GST-tagged AMCase, SDS-PAGE) [Mus musculus]
Cloning: expression of GST-tagged AMCase in Escherichia coli [Mus musculus]
Purification: native enzyme from stomach and recombinant GST-tagged enzyme to homogeneity [Mus musculus]
Names used: acidic mammalian chitinase [Mus musculus]; AMCase [Mus musculus]

Erthal, M.; Silva, C.P.; Cooper, R.M.; Samuels, R.I. Hydrolytic enzymes of leaf-cutting ant fungi (2009), Comp. Biochem. Physiol. B, 152, 54-59.
Organisms: Leucoagaricus gongylophorus
Substrates and products: 4-methylumbelliferyl beta-D-N,N',N''-triacetylchitotrioside + H2O -> 4-methylumbelliferone + beta-D-N,N',N''-triacetylchitotriose
Specific activity: 5800 µmol/min/mg (soluble hyphae extract fraction)
Localisation: soluble
Source tissue: hypha
pH optimum: 5.5 (assay at)

Xiao, L.; Xie, C.C.; Cai, J.; Lin, Z.J.; Chen, Y.H. Identification and characterization of a chitinase-produced Bacillus showing significant antifungal activity (2009), Curr. Microbiol., 58, 528-533.
Organisms: Bacillus licheniformis, Bacillus licheniformis MY75
Natural substrates and products: strain MY75 has the ability to inhibit the growth of Gibberella saubinetii and Aspergillus niger, two major pathogenic fungi in agriculture, and to restrain their spore germination completely, due to chitinase activity, overview [Bacillus licheniformis, Bacillus licheniformis MY75]
Localisation: extracellular (the chitinase is secreted) [Bacillus licheniformis]
Temperature optimum: 50 °C (assay at) [Bacillus licheniformis]

Stefanidi, E.; Vorgias, C.E. Molecular analysis of the gene encoding a new chitinase from the marine psychrophilic bacterium Moritella marina and biochemical characterization of the recombinant enzyme (2008), Extremophiles, 12, 541-552.
Organisms: Moritella marina
Protein: chi60 (B1VBB0) (i.e. Vibrio marinus, gene chi60)
Natural substrates and products: chitin + H2O -> ? (chitinases hydrolyse the beta-1,4-linkages in chitin)
Substrates and products: 4-nitrophenyl beta-1,4-N,N'-diacetyl-chitobiose + H2O -> 4-nitrophenol + beta-1,4-N,N'-diacetyl-chitobiose; 4-nitrophenyl beta-1,4-N,N'-diacetylchitobiose + H2O -> ?; colloidal chitin + H2O -> ?; the enzyme is not active with synthetic 4-nitrophenyl-linked glycosidic substrates, overview; powdered chitosan + H2O -> ?
Metals and ions: the enzyme is not affected by various bivalent cations
Activators (+): the enzyme is not affected by various bivalent cations and EDTA, DTT, iodoacetic acid, and PMSF
Inhibitors (-): allosamidin (50% inhibition at 0.0005 mM); the enzyme is not affected by various bivalent cations and EDTA, DTT, iodoacetic acid, and PMSF; Urea (30% inhibition at 5 M)
KM: 0.101 mM for 4-nitrophenyl-beta-1,4-N,N'-diacetyl-chitobiose (pH 5.0, 0°C, purified recombinant enzyme); 0.37 mM for 4-nitrophenyl-beta-1,4-N,N'-diacetyl-chitobiose (pH 5.0, 10°C, purified recombinant enzyme); 0.416 mM for 4-nitrophenyl-beta-1,4-N,N'-diacetyl-chitobiose (pH 5.0, 15°C, purified recombinant enzyme); 0.5 mM for 4-nitrophenyl-beta-1,4-N,N'-diacetyl-chitobiose (pH 5.0, 5°C or 20°C, purified recombinant enzyme); 0.555 mM for 4-nitrophenyl-beta-1,4-N,N'-diacetyl-chitobiose (pH 5.0, 28°C, purified recombinant enzyme)
kcat: 0.79 s-1 for 4-nitrophenyl-beta-1,4-N,N'-diacetyl-chitobiose (pH 5.0, 0°C, purified recombinant enzyme); 4.33 s-1 for 4-nitrophenyl-beta-1,4-N,N'-diacetyl-chitobiose (pH 5.0, 5°C, purified recombinant enzyme); 5.46 s-1 for 4-nitrophenyl-beta-1,4-N,N'-diacetyl-chitobiose (pH 5.0, 10°C, purified recombinant enzyme); 7.33 s-1 for 4-nitrophenyl-beta-1,4-N,N'-diacetyl-chitobiose (pH 5.0, 15°C, purified recombinant enzyme); 11.88 s-1 for 4-nitrophenyl-beta-1,4-N,N'-diacetyl-chitobiose (pH 5.0, 20°C, purified recombinant enzyme); 19.54 s-1 for 4-nitrophenyl-beta-1,4-N,N'-diacetyl-chitobiose (pH 5.0, 28°C, purified recombinant enzyme)
Specific activity: 0.15 µmol/min/mg (purified recombinant enzyme, substrate powdered chitosan); 0.16 µmol/min/mg (purified recombinant enzyme, substrate colloidal chitin); 0.91 µmol/min/mg (purified recombinant enzyme, substrate 4-nitrophenyl-beta-1,4-N,N'-diacetyl-chitobiose)
Subunits: monomer (1 * 60788, Chi60, sequence calculation); Chi60 domain structure, overview
Molecular weight: 60000 Da (gel filtration); 60788 Da (1 * 60788, Chi60, sequence calculation)
pH optimum: 5 (assay at)
pH range: 3-10
Temperature optimum: 28 °C (assay at)
Temperature range: 60 °C
pH stability: 3 (purified recombinant enzyme, 3 days, loss of 80% of activity at 4°C); 4-10 (the purified recombinant Chi60 exhibits broad pH stability maintaining over 60% activity after 10 days at a pH range at 4°C); 8-10 (purified recombinant enzyme, 10 days, no loss of activity at 4°C)
Thermal stability: the enzyme stability at 18°C and 28°C is similar to the stability at 4°C; 30 °C (purified recombinant enzyme, 72 h, completely stable); 40 °C (purified recombinant enzyme, half-life is 72 h); 50 °C (purified recombinant enzyme, half-life is 5 h); 60 °C (purified recombinant enzyme, half-life is 10 min)
Cloning: gene chi60, DNA and amino acid sequence determination and analysis, expression in Escherichia coli strain BL21(DE3)
Purification: recombinant Chi60 25fold from Escherichia coli
Names used: MmChi60

Vaaje-Kolstad, G.; Bunaes, A.C.; Mathiesen, G.; Eijsink, V.G. The chitinolytic system of Lactococcus lactis ssp. lactis comprises a nonprocessive chitinase and a chitin-binding protein that promotes the degradation of alpha- and beta-chitin (2009), FEBS J., 276, 2402-2415.
Organisms: Lactococcus lactis
Protein: chiA (Q9CE95) (ssp. lactis, strain IL1403, a derivative of the strain IL594 that is isolated from a cheese starter culture, gene LlChi18A)
Natural substrates and products: alpha-chitin + H2O -> ?; beta-chitin + H2O -> ?
Substrates and products: 4-methylumbelliferyl-beta-D-N,N'-diacetylchitobioside + H2O -> 4-methylumbelliferone + N,N'-diacetylchitobiose; LlChi18A has a shallow substrate-binding groove characteristic of nonprocessive endochitinases. LlChi18A is able to hydrolyse both chitin oligomers and artificial substrates, with no sign of processivity. Substrate specificity and binding preferences, overview
Activators (+): LlCBP33A (a family 33 chitin-binding protein, binds to both alpha- and beta-chitin. LlCBP33A increases the hydrolytic efficiency of chitinase LlChi18A to both alpha- and beta-chitin)
pH optimum: 3.8
Temperature optimum: 22 °C (assay at room temperature)
pH stability: 3.4 (purified recombinant enzyme, stable); 5 (and above, purified recombinant enzyme, stable for at least 1 week)
Cloning: gene LlChi18A, DNA and amino acid sequence determination and analysis, expression of the soluble His-tagged enzyme in Escherichia coli BL21(DE3)
Purification: recombinant His-tagged LlChi18A from Escherichia coli strain BL21(DE3) by nickel affinity chromatography and cleavage of the tag through factor Xa to a purity of over 95%
Names used: LlChi18A; th enzyme belongs to the family 18 of glycohydrolases

Novotna, Z.; Fliegerova, K.; Simunek, J. Characterization of chitinases of polycentric anaerobic rumen fungi (2008), Folia Microbiol. (Praha), 53, 241-245.
Organisms: Anaeromyces mucronatus, Anaeromyces mucronatus KF8, Orpinomyces sp., Orpinomyces sp. KF7
Protein: isolated from rumen fluid of fistulated cow [Anaeromyces mucronatus, Anaeromyces mucronatus KF8, Orpinomyces sp., Orpinomyces sp. KF7]
Natural substrates and products: chitin + H2O -> ? [Orpinomyces sp., Anaeromyces mucronatus, Orpinomyces sp. KF7, Anaeromyces mucronatus KF8]; chitosan + H2O -> ? [Orpinomyces sp., Anaeromyces mucronatus, Orpinomyces sp. KF7, Anaeromyces mucronatus KF8]
Substrates and products: 4-nitrophenyl di-N,N'-acetyl-beta-D-chitobiose + H2O -> ? [Orpinomyces sp., Anaeromyces mucronatus, Orpinomyces sp. KF7, Anaeromyces mucronatus KF8]; chitin + H2O -> ? (fungal cell-wall chitin is the preferred substrate, the enzyme is also active with CM-, DDD-, colloidal chitin, and chitin from cattle fish, substrate specificity, overview) [Orpinomyces sp., Anaeromyces mucronatus, Orpinomyces sp. KF7, Anaeromyces mucronatus KF8]; chitosan + H2O -> ? (chitosan-succinate is the preferred substrate, the enzyme is also active with CM-chitosan, colloidal chitosan, chtiosan-asparatae and chitosan-glutamate, substrate specificity, overview) [Orpinomyces sp., Anaeromyces mucronatus, Orpinomyces sp. KF7, Anaeromyces mucronatus KF8]
Metals and ions: Ba2+ (activates) [Orpinomyces sp., Anaeromyces mucronatus]; Fe3+ (activates) [Orpinomyces sp., Anaeromyces mucronatus]; K+ (slightly activating at 1 mM, slightly inhibitory at 10 mM) [Anaeromyces mucronatus]; Mg2+ (activates) [Orpinomyces sp.]; Mg2+ (slightly activating at 1 mM, slightly inhibitory at 10 mM) [Anaeromyces mucronatus]; the enzyme activity is not affected by K+ at up to 10 mM [Orpinomyces sp.]
Activators (+): iodoacetamide (10% activation at 1 mM, no activation at 10 mM) [Orpinomyces sp.]; iodoacetamide (19% activation at 1 mM, 12% inhibition at 10 mM) [Anaeromyces mucronatus]
Inhibitors (-): 1,10-phenanthroline (slight inhibition at 10 mM) [Anaeromyces mucronatus, Orpinomyces sp.]; 2-sufanylethanol [Anaeromyces mucronatus, Orpinomyces sp.]; Co2+ [Anaeromyces mucronatus, Orpinomyces sp.]; DTT [Anaeromyces mucronatus, Orpinomyces sp.]; EDTA [Anaeromyces mucronatus, Orpinomyces sp.]; Hg2+ [Anaeromyces mucronatus, Orpinomyces sp.]; iodoacetamide (19% activation at 1 mM, 12% inhibition at 10 mM) [Anaeromyces mucronatus]; iodoacetic acid (slight inhibition at 10 mM) [Anaeromyces mucronatus, Orpinomyces sp.]; K+ (slightly activating at 1 mM, slightly inhibitory at 10 mM) [Anaeromyces mucronatus]; L-cysteine [Anaeromyces mucronatus, Orpinomyces sp.]; Mg2+ (slightly activating at 1 mM, slightly inhibitory at 10 mM) [Anaeromyces mucronatus]; Mn2+ [Anaeromyces mucronatus, Orpinomyces sp.]; PMSF [Anaeromyces mucronatus, Orpinomyces sp.]; SDS (inhibits 95% of activity at 10 mM) [Anaeromyces mucronatus]; SDS (inhibits completely at 10 mM) [Orpinomyces sp.]; thimerosal [Anaeromyces mucronatus, Orpinomyces sp.]
Localisation: cytosol [Orpinomyces sp., Anaeromyces mucronatus]
Source tissue: mycelium [Orpinomyces sp., Anaeromyces mucronatus]
pH optimum: 6.5 [Orpinomyces sp., Anaeromyces mucronatus]
pH range: 2.5-8 [Orpinomyces sp., Anaeromyces mucronatus]
Temperature optimum: 40 °C [Anaeromyces mucronatus]; 50 °C [Orpinomyces sp.]
pH stability: 4.5-7 [Orpinomyces sp., Anaeromyces mucronatus]
Thermal stability: 40 °C (stable up to) [Anaeromyces mucronatus]; 50 °C (stable up to) [Orpinomyces sp.]
Names used: endochitinase [Orpinomyces sp., Anaeromyces mucronatus]

Yamazaki, H.; Tanaka, A.; Kaneko, J.; Ohta, A.; Horiuchi, H. Aspergillus nidulans ChiA is a glycosylphosphatidylinositol (GPI)-anchored chitinase specifically localized at polarized growth sites (2008), Fungal Genet. Biol., 45, 963-972.
Organisms: Aspergillus nidulans, Aspergillus nidulans A26
Protein: chiA (Q92223) (gene CHIA) [Aspergillus nidulans, Aspergillus nidulans A26]
Natural substrates and products: ChiA functions as a glycosylphosphatidylinositol-anchored chitinase at the sites where cell wall remodeling and/or cell wall maturation actively take place [Aspergillus nidulans, Aspergillus nidulans A26]
Localisation: cell wall (glycosylphosphatidylinositol-anchored chitinase) [Aspergillus nidulans]; analysis of subcellular localization of ChiA, overview [Aspergillus nidulans]
Source tissue: conidium (at germ tubes of conidia) [Aspergillus nidulans]; hypha (at hyphal branching sites and hyphal tips) [Aspergillus nidulans]; chiA expression is specifically high during conidia germination and in the marginal growth regions of colonies [Aspergillus nidulans]
Post-translational modification: glycoprotein (ChiA has many potential O-linked glycosylation sites in its Ser/Thr/Pro-rich region) [Aspergillus nidulans]
Subunits: ChiA consists of a signal sequence, a region including chitinase consensus motifs, a Ser/Thr/Pro-rich region and a glycosylphosphatidylinositol-anchor attachment motif [Aspergillus nidulans]
pH optimum: 8.3 (assay at) [Aspergillus nidulans]
Temperature optimum: 37 °C (assay at) [Aspergillus nidulans]
Cloning: gene chiA, expression as GFP-tagged protein in Aspergillus nidulans, expression pattern analysis, overview [Aspergillus nidulans]
Names used: ChiA [Aspergillus nidulans]